MNXR200463: reaction in the MetaNetX namespace

Reaction: UDP-N-acetyl-alpha-D-mannosamine + alpha-L-FucNAc-(1->3)-alpha-D-GalNAc-PP-Und = UDP + beta-D-ManNAc-(1->3)-alpha-L-FucNAc-(1->3)-alpha-D-GalNAc-PP-Und + H(+)
Mass and charge balanced.
Compounds:
- UDP-N-acetyl-alpha-D-mannosamine (MNXM1101258; chebi:68623), C17H25N3O17P2, charge -2, SMILES CC(=O)N[C@@H]1[C@@H](OP(=O)([O-])OP(=O)([O-])OC[C@H]2O[C@@H](N3C=CC(=O)NC3=O)[C@H](O)[C@@H]2O)O[C@H](CO)[C@@H](O)[C@@H]1O
- alpha-L-FucNAc-(1->3)-alpha-D-GalNAc-PP-Und (MNXM1560108; metacycM:CPD-26542), C71H116N2O16P2, charge -2, SMILES CC(=O)N[C@@H]1[C@@H](O[C@H]2[C@@H](O)[C@@H](CO)O[C@H](OP(=O)([O-])OP(=O)([O-])OC/C=C(/C)CC/C=C(/C)CC/C=C(/C)CC/C=C(/C)CC/C=C(/C)CC/C=C(/C)CC/C=C(/C)CC/C=C(/C)CC/C=C(\C)CC/C=C(\C)CCC=C(C)C)[C@@H]2NC(C)=O)O[C@@H](C)[C@@H](O)[C@H]1O
- UDP (MNXM1102128; chebi:58223), C9H11N2O12P2, charge -3, SMILES O=C1C=CN([C@@H]2O[C@H](COP(=O)([O-])OP(=O)([O-])[O-])[C@@H](O)[C@H]2O)C(=O)N1
- beta-D-ManNAc-(1->3)-alpha-L-FucNAc-(1->3)-alpha-D-GalNAc-PP-Und (MNXM1560109; metacycM:CPD-26543), C79H129N3O21P2, charge -2, SMILES CC(=O)N[C@@H]1[C@H](O[C@@H]2[C@H](O)[C@H](C)O[C@H](O[C@H]3[C@@H](O)[C@@H](CO)O[C@H](OP(=O)([O-])OP(=O)([O-])OC/C=C(/C)CC/C=C(/C)CC/C=C(/C)CC/C=C(/C)CC/C=C(/C)CC/C=C(/C)CC/C=C(/C)CC/C=C(/C)CC/C=C(\C)CC/C=C(\C)CCC=C(C)C)[C@@H]3NC(C)=O)[C@H]2NC(C)=O)O[C@H](CO)[C@@H](O)[C@@H]1O
- H(+) (MNXM1; mnx:PROTON), H, charge 1, SMILES [H+]
EC numbers: 2.4.1

The same reaction in each source database:
- MetaCyc RXN-24001: UDP-N-acetyl-alpha-D-mannosamine + alpha-L-FucNAc-(1->3)-alpha-D-GalNAc-PP-Und => beta-D-ManNAc-(1->3)-alpha-L-FucNAc-(1->3)-alpha-D-GalNAc-PP-Und + UDP + H+
